OptFlux repository model iLC915: Vacuolar transport
Organism: Komagataella phaffii GS115
26 reactions and 12 genes.

1. alpha-D-Glucose vacuolar transport
   alpha-D-Glucose_C6H12O6 [cytoplasm] <-> alpha-D-Glucose_C6H12O6 [vacuole]

2. Glycerone phosphate vacuolar transport
   Glycerone phosphate_C3H7O6P [cytoplasm] -> Glycerone phosphate_C3H7O6P [vacuole]

3. CO2 vacuolar transport
   CO2_CO2 [cytoplasm] <-> CO2_CO2 [vacuole]

4. H2O vacuolar transport
   H2O_H2O [vacuole] <-> H2O_H2O [cytoplasm]

5. H2O vacuolar transport
   H2O_H2O [vacuole] <-> H2O_H2O [cytoplasm]

6. ADP vacuolar transport
   ADP_C10H15N5O10P2 [cytoplasm] + Orthophosphate_H3PO4 [cytoplasm] + ATP_C10H16N5O13P3 [vacuole] + H2O_H2O [vacuole] + H+_H [cytoplasm] <-> H2O_H2O [cytoplasm] + ADP_C10H15N5O10P2 [vacuole] + Orthophosphate_H3PO4 [vacuole] + H+_H [vacuole] + ATP_C10H16N5O13P3 [cytoplasm]
   Genes: PAS_chr1-4_0423 or PAS_chr4_0210

7. L-Asparagine vacuolar transport
   L-Asparagine_C4H8N2O3 [vacuole] + H+_H [vacuole] <-> L-Asparagine_C4H8N2O3 [cytoplasm] + H+_H [cytoplasm]
   Genes: (PAS_chr3_0295 or PAS_chr2-2_0343) or PAS_chr3_0226

8. L-Aspartate vacuolar transport
   L-Aspartate_C4H7NO4 [vacuole] + H+_H [vacuole] <-> L-Aspartate_C4H7NO4 [cytoplasm] + H+_H [cytoplasm]
   Genes: PAS_chr2-2_0160

9. L-Arginine vacuolar transport
   L-Arginine_C6H14N4O2 [cytoplasm] + H+_H [vacuole] <-> L-Arginine_C6H14N4O2 [vacuole] + H+_H [cytoplasm]
   Genes: PAS_chr3_0519

10. L-Glutamine vacuolar transport
   L-Glutamine_C5H10N2O3 [vacuole] + H+_H [vacuole] <-> L-Glutamine_C5H10N2O3 [cytoplasm] + H+_H [cytoplasm]
   Genes: ((PAS_chr3_0295 or PAS_chr2-2_0343) or PAS_chr3_0226) or PAS_chr2-2_0160

11. L-Leucine vacuolar transport
   L-Leucine_C6H13NO2 [vacuole] + H+_H [vacuole] <-> L-Leucine_C6H13NO2 [cytoplasm] + H+_H [cytoplasm]
   Genes: PAS_chr3_0295 or PAS_chr2-2_0343

12. L-Lysine vacuolar transport
   L-Lysine_C6H14N2O2 [cytoplasm] + H+_H [vacuole] <-> L-Lysine_C6H14N2O2 [vacuole] + H+_H [cytoplasm]
   Genes: (PAS_chr3_0519 or PAS_chr1-3_0206) or PAS_chr3_1201

13. L-Tyrosine vacuolar transport
   L-Tyrosine_C9H11NO3 [vacuole] + H+_H [vacuole] <-> L-Tyrosine_C9H11NO3 [cytoplasm] + H+_H [cytoplasm]
   Genes: (PAS_chr3_0519 or PAS_chr3_0226) or PAS_chr3_1201

14. L-Tyrosine vacuolar transport
   H+_H [vacuole] + L-Tyrosine_C9H11NO3 [cytoplasm] <-> L-Tyrosine_C9H11NO3 [vacuole] + H+_H [cytoplasm]
   Genes: PAS_chr3_0295 or PAS_chr2-2_0343

15. L-Cystine vacuolar transport
   L-Cystine_C6H12N2O4S2 [vacuole] + H+_H [vacuole] <-> H+_H [cytoplasm] + L-Cystine_C6H12N2O4S2 [cytoplasm]
   Genes: PAS_chr3_0821 or PAS_chr3_0226

16. L-Isoleucine vacuolar transport
   L-Isoleucine_C6H13NO2 [vacuole] + H+_H [vacuole] <-> L-Isoleucine_C6H13NO2 [cytoplasm] + H+_H [cytoplasm]
   Genes: (PAS_chr3_0295 or PAS_chr2-2_0343) or PAS_chr3_0226

17. Orthophosphate vacuolar transport
   Orthophosphate_H3PO4 [vacuole] + H+_H [vacuole] <-> Orthophosphate_H3PO4 [cytoplasm] + H+_H [cytoplasm]
   Genes: PAS_chr3_0495

18. Gluthatione vacuolar transport
   ATP_C10H16N5O13P3 [vacuole] + H2O_H2O [vacuole] + Glutathione_C10H17N3O6S [cytoplasm] <-> ADP_C10H15N5O10P2 [vacuole] + Orthophosphate_H3PO4 [vacuole] + Glutathione_C10H17N3O6S [vacuole] + H+_H [vacuole]
   Genes: PAS_chr1-4_0619

19. GTP vacuolar transport
   GTP_C10H16N5O14P3 [cytoplasm] <-> GTP_C10H16N5O14P3 [vacuole]

20. GTP vacuolar transport
   GTP_C10H16N5O14P3 [cytoplasm] + GDP_C10H15N5O11P2 [cytoplasm] <-> GTP_C10H16N5O14P3 [vacuole] + GDP_C10H15N5O11P2 [vacuole]

21. GTP vacuolar transport
   GTP_C10H16N5O14P3 [cytoplasm] <-> GTP_C10H16N5O14P3 [vacuole]

22. Glycogen vacuolar transport
   Glycogen_C24H42O21 [cytoplasm] <-> Glycogen_C24H42O21 [vacuole]

23. Phosphatidylethanolamine vacuolar transport
   Phosphatidylethanolamine_C7H12NO8PR2 [vacuole] <-> Phosphatidylethanolamine_C7H12NO8PR2 [cytoplasm]

24. Phosphatidylserine vacuolar transport
   Phosphatidylserine_C8H12NO10PR2 [cytoplasm] <-> Phosphatidylserine_C8H12NO10PR2 [vacuole]

25. Glycerone vacuolar transport
   Glycerone_C3H6O3 [vacuole] <-> Glycerone_C3H6O3 [cytoplasm]

26. L-Histidine transport into the vacuole
   L-Histidine_C6H9N3O2 [cytoplasm] <-> L-Histidine_C6H9N3O2 [vacuole]
   Genes: (PAS_chr3_0519 or PAS_chr1-3_0206) or PAS_chr3_1201